Organism: Homo sapiens

Steps (the source gives no order):

(1) leucine + tRNA(Leu) + ATP => Leu-tRNA(Leu) + AMP + pyrophosphate
Equation: tRNA(Leu) + L-Leu + ATP → AMP + PPi + Leu-tRNA(Leu)
Takes place in: cytosol
Catalyst: multisynthetase complex, leucine-tRNA ligase activity (active unit: LARS (LARS1)) (EC 6.1.1.4)
LARS (cytosolic leucyl tRNA synthetase) catalyzes the reaction of leucine, tRNA(Leu), and ATP to form Leu-tRNA(Leu), AMP, and pyrophosphate. The enzyme, a class I tRNA synthetase, is found in the cell as a component of the mutienzyme aminoacyl-tRNA synthetase complex (Ling et al. 2005).
Where:
  L-Leu = L-leucine zwitterion
  multisynthetase complex = complex of AIMP1(1-312), LARS (LARS1), RARS (RARS1), DARS homodimer, EPRS (EPRS1), MARS (MARS1), QARS (QARS1), EEF1E1, IARS (IARS1), AIMP2, KARS homodimer
  DARS homodimer = complex of 2 DARS (DARS1)
  KARS homodimer = complex of 2 KARS (KARS1)
References, PMID: 16055448

(2) glutamine + tRNA(Gln) + ATP => Gln-tRNA(Gln) + AMP + pyrophosphate
Equation: L-Gln + tRNA(Gln) + ATP → AMP + Gln-tRNA(Gln) + PPi
Takes place in: cytosol
Catalyst: multisynthetase complex, glutamine-tRNA ligase activity (active unit: QARS (QARS1)) (EC 6.1.1.18)
QARS (cytosolic glutaminyl tRNA synthetase) catalyzes the reaction of glutamine, tRNA(Gln), and ATP to form Gln-tRNA(Gln), AMP, and pyrophosphate. The enzyme, a class I tRNA synthetase, is found in the cell as a component of the mutienzyme aminoacyl-tRNA synthetase complex. The same gene encodes both the cytosolic and mitochondrial QARS enzymes (Lamour et al. 1994).
Where:
  L-Gln = L-glutamine zwitterion
References, PMID: 8078941

(3) lysine + tRNA(Lys) + ATP => Lys-tRNA(Lys) + AMP + pyrophosphate
Equation: L-Lys + tRNA(Lys) + ATP → AMP + Lys-tRNA(Lys) + PPi
Takes place in: cytosol
Catalyst: multisynthetase complex, lysine-tRNA ligase activity (active unit: KARS homodimer) (EC 6.1.1.6)
KARS (cytosolic lysyl tRNA synthetase) catalyzes the reaction of lysine, tRNA(Lys), and ATP to form Lys-tRNA(Lys), AMP, and pyrophosphate. The enzyme, a class II tRNA synthetase, is a homodimer found in the cell as a component of the mutienzyme aminoacyl-tRNA synthetase complex. The same gene encodes both cytosolic and mitochondrial KARS enzymes (Shiba et al. 1997).
Where:
  L-Lys = L-lysinium(1+)
References, PMID: 9278442

(4) aspartate + tRNA(Asp) + ATP => Asp-tRNA(Asp) + AMP + pyrophosphate
Equation: L-Asp + tRNA(Asp) + ATP → AMP + Asp-tRNA(Asp) + PPi
Takes place in: cytosol
Catalyst: multisynthetase complex, aspartate-tRNA ligase activity (active unit: DARS homodimer) (EC 6.1.1.12)
DARS (cytosolic aspartyl tRNA synthetase) catalyzes the reaction of aspartate, tRNA(Asp), and ATP to form Asp-tRNA(Asp), AMP, and pyrophosphate. The enzyme, a class II tRNA synthetase, is a homodimer found in the cell as a component of the mutienzyme aminoacyl-tRNA synthetase complex (Escalante and Yang 1993).
Where:
  L-Asp = L-aspartate(1-)
References, PMID: 8449960

(5) threonine + tRNA(Thr) + ATP => Thr-tRNA(Thr) + AMP + pyrophosphate
Equation: L-Thr + tRNA(Thr) + ATP → AMP + Thr-tRNA(Thr) + PPi
Takes place in: cytosol
Catalyst: TARS dimer, threonine-tRNA ligase activity (EC 6.1.1.3)
TARS (cytosolic threonyl tRNA synthetase) catalyzes the reaction of threonine, tRNA(Thr), and ATP to form Thr-tRNA(Thr), AMP, and pyrophosphate. The enzyme, a class II tRNA synthetase, is a homodimer (Pan et al. 1982).
Where:
  L-Thr = L-threonine zwitterion
  TARS dimer = complex of 2 TARS (TARS1)
References, PMID: 7118399

(6) PPA1 hydrolyzes pyrophosphate to orthophosphate
Equation: H2O + PPi → 2 Pi
Takes place in: cytosol
Catalyst: PPA1 dimer, inorganic diphosphate phosphatase activity (EC 3.6.1.1)
Activated by: Mg2+
Cytosolic PPA1 (pyrophosphatase (inorganic) 1) catalyzes the hydrolysis of pyrophosphate to yield two molecules of orthophosphate. The enzyme, a homodimer, requires Mg++ for activity (Fisher et al. 1974; Pynes and Younathan 1967; Thuiller et al. 1978).
Where:
  PPA1 dimer = complex of 2 PPA1
References, PMID: 6022858, 4130389, 656444
Follows, from another pathway: UTP + D-glucose 1-phosphate => pyrophosphate + UDP-glucose; Activation of inorganic sulfate forms APS; PRPP + H2O + L-Glutamine => 5-Phosphoribosylamine + L-Glutamate + PPi; XMP + L-Glutamine + ATP + H2O => GMP + L-Glutamate + AMP + pyrophosphate; UMPS dimer transfers phosphoribosyl group to ORO to form OMP; Adenine + PRPP => AMP + PPi; guanine or hypoxanthine + PRPP => GMP or IMP + PPi (HPRT1); NUDT1 hydrolyses 2-oxo-dATP to 2-oxo-dAMP; NUDT1 hydrolyses 2-oxo-ATP to 2-oxo-AMP; NUDT1 hydrolyses 8-oxo-dATP to 8-oxo-dAMP; NUDT1 hydrolyzes N6-methyl-ATP to N6-methyl-AMP; NUDT1 hydrolyzes N6-methyl-dATP to N6-methyl-dAMP; NUDT1 hydrolyzes O6-methyl-dGTP to O6-methyl-dGMP; aspartate + glutamine + ATP <=> asparagine + glutamate + AMP + pyrophosphate [ASNS]; ASS1 tetramer:NMRAL1 dimer:NADPH transforms L-Asp and L-Cit to ARSUA; acetate + CoA + ATP => acetyl-CoA + AMP + pyrophosphate [cytosolic]

(7) tryptophan + tRNA(Trp) + ATP => Trp-tRNA(Trp) + AMP + pyrophosphate
Equation: L-Trp + ATP + tRNA(Trp) → AMP + Trp-tRNA(Trp) + PPi
Takes place in: cytosol
Catalyst: WARS dimer, tryptophan-tRNA ligase activity (EC 6.1.1.2)
WARS (cytosolic tryptophanyl tRNA synthetase) catalyzes the reaction of tryptophan, tRNA(Trp), and ATP to form Trp-tRNA(Trp), AMP, and pyrophosphate. The enzyme, a class I tRNA synthetase, is a homodimer (Bange et al. 1992; Rubin et al. 1991; Yu et al. 2004).
Where:
  L-Trp = L-tryptophan zwitterion
  WARS dimer = complex of 2 WARS (WARS1)
References, PMID: 14660560, 1373391, 1761529

(8) serine + tRNA(Ser) + ATP => Ser-tRNA(Ser) + AMP + pyrophosphate
Equation: Ser + tRNA(Ser) + ATP → AMP + Ser-tRNA(Ser) + PPi
Takes place in: cytosol
Catalyst: SARS dimer, serine-tRNA ligase activity (EC 6.1.1.11)
SARS (cytosolic seryl tRNA synthetase) catalyzes the reaction of serine, tRNA(Ser), and ATP to form Ser-tRNA(Ser), AMP, and pyrophosphate. The enzyme, a class II tRNA synthetase, is a homodimer (Hartlein and Cusack 1995; Vincent et al. 1997).
Where:
  Ser = L-serine zwitterion
  SARS dimer = complex of 2 SARS (SARS1)
References, PMID: 7540217, 9431993

(9) glycine + tRNA(Gly) + ATP => Gly-tRNA(Gly) + AMP + pyrophosphate
Equation: tRNA(Gly) + L-glycine + ATP → AMP + Gly-tRNA(Gly) + PPi
Takes place in: cytosol
Catalyst: GARS dimer, glycine-tRNA ligase activity (EC 6.1.1.14)
GARS (cytosolic glycyl tRNA synthetase) catalyzes the reaction of glycine, tRNA(Gly), and ATP to form Gly tRNA(Gly), AMP, and pyrophosphate. The enzyme, a class II tRNA synthetase, is a dimer. Cytosolic and mitochondrial glycyl tRNA synthetase enzymes are both encoded by the same gene; the cytosolic protein lacks an aminoterminal 54 residue sequence found in the mitochondrial protein. Mutations in GARS are associated with Charcot Marie Tooth disease and distal spinal muscular atrophy, two diseases characterized by axonal dysfunction (Antonellis et al. 2006)
Where:
  L-glycine = glycine zwitterion
  GARS dimer = complex of 2 GARS(37-739) (GARS1)
References, PMID: 12690580

(10) tyrosine + tRNA(Tyr) + ATP =>Tyr-tRNA(Tyr) + AMP + pyrophosphate
Equation: tRNA(Tyr) + L-Tyr + ATP → AMP + Tyr-tRNA(Tyr) + PPi
Takes place in: cytosol
Catalyst: YARS dimer, tyrosine-tRNA ligase activity (EC 6.1.1.1)
YARS (cytosolic tyrosyl tRNA synthetase) catalyzes the reaction of tyrosine, tRNA(Tyr), and ATP to form Tyr tRNA(Tyr), AMP, and pyrophosphate. The enzyme, a class I tRNA synthetase, is a homodimer (Yang et al. 2003). Mutations in the YARS gene are associated with dominant-intermediate Charcot-Marie-Tooth disease – a form of peripheral neuropathy characterized by axon and Schwann cell dysfunction (Jordanova et al. 2006).
Where:
  L-Tyr = L-tyrosine zwitterion
  YARS dimer = complex of 2 YARS (YARS1)
References, PMID: 14671330, 16429158

(11) valine + tRNA(Val) + ATP => Val-tRNA(Val) + AMP + pyrophosphate
Equation: L-Val + tRNA(Val) + ATP → Val-tRNA(Val) + AMP + PPi
Takes place in: cytosol
Catalyst: VARS (VARS1), valine-tRNA ligase activity (EC 6.1.1.9)
VARS (cytosolic valyl tRNA synthetase) catalyzes the reaction of valine, tRNA(Val), and ATP to form Val-tRNA(Val), AMP, and pyrophosphate. The enzyme is a class I tRNA synthetase (Vilalta et al. 1993).
Where:
  L-Val = L-valine zwitterion
References, PMID: 8428657

(12) phenylalanine + tRNA(Phe) + ATP => Phe-tRNA(Phe) + AMP + pyrophosphate
Equation: L-Phe + ATP + tRNA(Phe) → AMP + Phe-tRNA(Phe) + PPi
Takes place in: cytosol
Catalyst: FARS A2B2 tetramer, phenylalanine-tRNA ligase activity (EC 6.1.1.20)
FARS (cytosolic phenylalanyl tRNA synthetase) catalyzes the reaction of phenylalanine, tRNA(Phe), and ATP to form Phe-tRNA(Phe), AMP, and pyrophosphate. The enzyme, a class II tRNA synthetase, is a heterotetramer of two alpha and two beta subunits (Moor et al. 2002).
Where:
  L-Phe = L-phenylalanine zwitterion
  FARS A2B2 tetramer = complex of 2 FARSA, 2 FARSB
References, PMID: 11858721

(13) alanine + tRNA(Ala) + ATP => Ala-tRNA(Ala) + AMP + pyrophosphate
Equation: L-Ala + tRNA(Ala) + ATP → AMP + Ala-tRNA(Ala) + PPi
Takes place in: cytosol
Catalyst: AARS (AARS1), alanine-tRNA ligase activity (EC 6.1.1.7)
AARS (cytosolic alanyl tRNA synthetase) catalyzes the reaction of alanine, tRNA(ala), and ATP to form Ala tRNA(Ala), AMP, and pyrophosphate. The enzyme, a class II tRNA synthetase, is a monomer (Shiba et al. 1995). A mutation in the editing domain of the mouse Aars gene results in misincorporation of non-cognate amino acids into cellular proteins. This is associated with protein misfolding in Purkinje cells and a phenotype consistent with human ataxia (Lee et al. 2006).
Where:
  L-Ala = L-alanine zwitterion
References, PMID: 7654687, 16906134

(14) asparagine + tRNA(Asn) + ATP => Asn-tRNA(Asn) + AMP + pyrophosphate
Equation: L-Asn + tRNA(Asn) + ATP → AMP + PPi + Asn-tRNA(Asn)
Takes place in: cytosol
Catalyst: NARS (NARS1), asparagine-tRNA ligase activity (EC 6.1.1.22)
NARS (cytosolic asparaginyl tRNA synthetase) catalyzes the reaction of asparagine, tRNA(Asn), and ATP to form Asn-tRNA(Asn), AMP, and pyrophosphate. The enzyme is a class I tRNA synthetase (Beaulande et al. 1998).
Where:
  L-Asn = L-asparagine zwitterion
References, PMID: 9421509

(15) arginine + tRNA(Arg) + ATP => Arg-tRNA(Arg) + AMP + pyrophosphate
Equation: tRNA(Arg) + L-Arg + ATP → AMP + Arg-tRNA(Arg) + PPi
Takes place in: cytosol
Catalyst: multisynthetase complex, arginine-tRNA ligase activity (active unit: RARS (RARS1)) (EC 6.1.1.19)
RARS (cytosolic arginyl tRNA synthetase) catalyzes the reaction of arginine, tRNA(Arg), and ATP to form Arg-tRNA(Arg), AMP, and pyrophosphate. The enzyme, a class I tRNA synthetase, is a monomer found in the cell as a component of the mutienzyme aminoacyl-tRNA synthetase complex (Ling et al. 2005).
Where:
  L-Arg = L-argininium(1+)
References, PMID: 16055448

(16) methionine + tRNA(Met) + ATP => Met-tRNA(Met) + AMP + pyrophosphate
Equation: L-methionine + tRNA(Met) + ATP → AMP + PPi + Met-tRNA(Met)
Takes place in: cytosol
Catalyst: multisynthetase complex, methionine-tRNA ligase activity (active unit: MARS (MARS1)) (EC 6.1.1.10)
MARS (cytosolic methionyl tRNA synthetase) catalyzes the reaction of methionine, tRNA(Met), and ATP to form Met-tRNA(Met), AMP, and pyrophosphate. The enzyme, a class I tRNA synthetase, is a monomer found in the cell as a component of the mutienzyme aminoacyl-tRNA synthetase complex (Kaminska et al. 2001).
Where:
  L-methionine = L-methionine zwitterion
References, PMID: 11714285
Leads on, in another pathway, to: Met-tRNAi binds to eIF2:GTP to form the ternary complex

(17) glutamate + tRNA(Glu) + ATP => Glu-tRNA(Glu) + AMP + pyrophosphate
Equation: L-Glu + tRNA(Glu) + ATP → AMP + Glu-tRNA(Glu) + PPi
Takes place in: cytosol
Catalyst: multisynthetase complex, glutamate-tRNA ligase activity (active unit: EPRS (EPRS1)) (EC 6.1.1.17)
Multifunctional EPRS (cytosolic glutamyl prolyl tRNA synthetase) catalyzes the reaction of glutamate, tRNA(Glu), and ATP to form Glu tRNA(Glu), AMP, and pyrophosphate. The same enzyme also catalyzes the charging of tRNA(Pro) with proline. The enzyme is found in the cell as a component of the mutienzyme aminoacyl tRNA synthetase complex (Kaiser et al. 1994).
Where:
  L-Glu = L-glutamate(1-)
References, PMID: 8188258

(18) histidine + tRNA(His) + ATP => His-tRNA(His) + AMP + pyrophosphate
Equation: L-His + tRNA(His) + ATP → His-tRNA(His) + AMP + PPi
Takes place in: cytosol
Catalyst: HARS (HARS1), histidine-tRNA ligase activity (EC 6.1.1.21)
HARS (cytosolic histidyl tRNA synthetase) catalyzes the reaction of histidine, tRNA(His), and ATP to form His-tRNA(His), AMP, and pyrophosphate (Lee et al. 2002).
Where:
  L-His = L-histidine zwitterion
References, PMID: 11829477

(19) isoleucine + tRNA(Ile) + ATP => Ile-tRNA(Ile) + AMP + pyrophosphate
Equation: tRNA(Ile) + L-Ile + ATP → AMP + Ile-tRNA(Ile) + PPi
Takes place in: cytosol
Catalyst: multisynthetase complex, isoleucine-tRNA ligase activity (active unit: IARS (IARS1)) (EC 6.1.1.5)
IARS (cytosolic aspartyl tRNA synthetase) catalyzes the reaction of isoleucine, tRNA(Ile), and ATP to form Ile-tRNA(Ile), AMP, and pyrophosphate. The enzyme, a class I tRNA synthetase, is found in the cell as a component of the mutienzyme aminoacyl-tRNA synthetase complex (Shiba et al. 1994).
Where:
  L-Ile = L-isoleucine zwitterion
References, PMID: 8052601

(20) proline + tRNA(Pro) + ATP => Pro-tRNA(Pro) + AMP + pyrophosphate
Equation: tRNA(Pro) + L-Pro + ATP → AMP + Pro-tRNA(Pro) + PPi
Takes place in: cytosol
Catalyst: multisynthetase complex, proline-tRNA ligase activity (active unit: EPRS (EPRS1)) (EC 6.1.1.15)
Multifunctional EPRS (cytosolic glutamyl-prolyl tRNA synthetase) catalyzes the reaction of proline, tRNA(Pro), and ATP to form Pro-tRNA(Pro), AMP, and pyrophosphate. The same enzyme also catalyzes the charging of tRNA(Glu) with glutamate. The enzyme is found in the cell as a component of the mutienzyme aminoacyl-tRNA synthetase complex (Kaiser et al. 1994).
Where:
  L-Pro = L-proline zwitterion
References, PMID: 8188258

(21) cysteine + tRNA(Cys) + ATP => Cys-tRNA(Cys) + AMP + pyrophosphate
Equation: L-Cys + tRNA(Cys) + ATP → AMP + Cys-tRNA(Cys) + PPi
Takes place in: cytosol
Catalyst: CARS dimer, cysteine-tRNA ligase activity (EC 6.1.1.16)
CARS (cytosolic cysteinyl tRNA synthetase) catalyzes the reaction of cysteine, tRNA(cys), and ATP to form Cys-tRNA(Cys), AMP, and pyrophosphate. The enzyme, a class I tRNA synthetase, is a homomultimer, probably a dimer (Davidson et al. 2001).
Where:
  L-Cys = L-cysteine zwitterion
  CARS dimer = complex of 2 CARS (CARS1)
References, PMID: 11347887

Members (24): AARS1, AIMP1, AIMP2, CARS1, DARS1, EEF1E1, EPRS1, FARSA, FARSB, GARS1, HARS1, IARS1, KARS1, LARS1, MARS1, NARS1, PPA1, QARS1, RARS1, SARS1, TARS1, VARS1, WARS1, YARS1

Pathway: Cytosolic tRNA aminoacylation
Reactome R-HSA-379716; GO: tRNA aminoacylation for protein translation (GO:0006418)

Part of: tRNA Aminoacylation

Cytosolic tRNA synthetases catalyze the reactions of tRNAs encoded in the nuclear genome, their cognate amino acids, and ATP to form aminoacyl-tRNAs, AMP, and pyrophosphate. Eight of the tRNA synthetases, those specific for arginine, aspartate, glutamate and proline, glutamine, isoleucine, leucine, lysine, and methionine, associate to form a complex with three accessory proteins. Each of the component synthetases is active in vitro as a purified protein; complex formation is thought to channel aminoacylated tRNAs more efficiently to the site of protein synthesis in mRNA:ribosome complexes (Quevillon et al. 1999; Wolfe et al. 2003, 2005).
References, PMID: 14500886, 9878398, 16169847